Signed pathway graph from Reactome. Organism: Homo sapiens.

- G Protein Trimer Complex (olfactory) is a complex of GNGT1, GNB1, GNAL
- OR - G Protein Trimer Complex is a complex of Olfactory Receptor, G Protein Trimer Complex (olfactory)

Genes (3): GNAL, GNB1, GNGT1

Pathway: Olfactory Signaling Pathway